Organism: Pasteurella multocida (strain Pm70)

Member: 1,4-dihydroxy-2-naphthoyl-CoA synthase, gene menB (PM1096), UniProt Q9CLV5, EC 4.1.3.36
  2-succinylbenzoyl-CoA + H(+) = 1,4-dihydroxy-2-naphthoyl-CoA + H2O [RHEA:26562]
  Cofactors: hydrogencarbonate
  Function: Converts o-succinylbenzoyl-CoA (OSB-CoA) to 1,4-dihydroxy-2-naphthoyl-CoA (DHNA-CoA).
  Evidence for the pathway: by sequence model
Member: o-succinylbenzoate synthase, gene menC (PM1094), UniProt Q9CLV7, EC 4.2.1.113
  (1R,6R)-6-hydroxy-2-succinyl-cyclohexa-2,4-diene-1-carboxylate = 2-succinylbenzoate + H2O [RHEA:10196]
  Cofactors: a divalent metal cation
  Evidence for the pathway: by sequence model
Member: 2-succinyl-5-enolpyruvyl-6-hydroxy-3-cyclohexene-1-carboxylate synthase, gene menD (PM0054), UniProt Q9CPI4, EC 2.2.1.9
  isochorismate + 2-oxoglutarate + H(+) = 5-enolpyruvoyl-6-hydroxy-2-succinyl-cyclohex-3-ene-1-carboxylate + CO2 [RHEA:25593]
  Cofactors: Mg(2+), Mn(2+), thiamine diphosphate
  Function: Catalyzes the thiamine diphosphate-dependent decarboxylation of 2-oxoglutarate and the subsequent addition of the resulting succinic semialdehyde-thiamine pyrophosphate anion to isochorismate to yield 2-succinyl-5-enolpyruvyl-6-hydroxy-3-cyclohexene-1-carboxylate (SEPHCHC).
  Evidence for the pathway: by sequence model
Member: Isochorismate synthase MenF, gene menF (PM0053), UniProt Q9CPI5, EC 5.4.4.2
  chorismate = isochorismate [RHEA:18985]
  Cofactors: Mg(2+)
  Function: Catalyzes the conversion of chorismate to isochorismate.
  Evidence for the pathway: by sequence model

Sub-pathway: menaquinol from 1,4-dihydroxy-2-naphthoate
Step 2 of 2: Ubiquinone/menaquinone biosynthesis C-methyltransferase UbiE, gene ubiE (PM1686), UniProt Q9CKD6, EC 2.1.1.163, 2.1.1.201
  a 2-demethylmenaquinol + S-adenosyl-L-methionine = a menaquinol + S-adenosyl-L-homocysteine + H(+) [RHEA:42640]
  a 2-methoxy-6-(all-trans-polyprenyl)benzene-1,4-diol + S-adenosyl-L-methionine = a 5-methoxy-2-methyl-3-(all-trans-polyprenyl)benzene-1,4-diol + S-adenosyl-L-homocysteine + H(+) [RHEA:28286]
  Evidence for the pathway: by sequence model

Pathway: menaquinone biosynthesis (quinol/quinone metabolism) in Pasteurella multocida (strain Pm70).
